NIT2 (Homo sapiens): relations recorded in HumanCyc
Pathway Commons derived these pairs by rule from the database's reactions. Any PMIDs belong to those reactions, and may not test the pair.

NIT2 catalyses a step that precedes the step catalysed by CPS1 [PMID 6249820, 7248316]; GLUL [PMID 8551033, 9359847]; GMPR; GMPR2; GNPDA1; GNPDA2.
NIT2 controls consumption of indole-3-acetonitrile; nitrile.
NIT2 controls production of ammonium; carboxylic acid anion; indole-3-acetate.